LIU_MARF10-MUTANT-SEED_UP
Arabidopsis thaliana, PlantGSEA

Up-regulated in mARF10 mutant seeds (comparison of mARF10 and Col wild-type)a (Table 1 PubmedID:17672844)

Collection: Literature

Genes (31):
AT1G14930 AT1G14940 AT1G47540 AT1G55260 AT1G67330 AT2G18340 AT3G17520 AT3G63040 AT4G20230 AT4G33560 AT5G07330 AT5G46960 AT5G62340 AUR3 bHLH39 BXL1 CAB3 CGLD27 FDH FTM1 GASA3 GEA6 JAL33 KIN1 LCR67
LHB1B1 LTL1 OLEO1 SESA1 SESA2 sks16
